MNXR146902: glycine:acceptor oxidoreductase (cyanide-forming)

Reaction: 2 Reduced acceptor (MNXM1102419) + cyanide (MNXM1107738) + CO2 (MNXM13) = glycine (MNXM29) + 2 Acceptor (MNXM8975)
Not balanced or not checked.
Compounds:
- Reduced acceptor (MNXM1102419; keggC:C00030)
- cyanide (MNXM1107738; chebi:17514), CN, charge -1, SMILES [C-]#N
- CO2 (MNXM13; chebi:16526), CO2, charge 0, SMILES O=C=O
- glycine (MNXM29; chebi:57305), C2H5NO2, charge 0, SMILES [NH3+]CC(=O)[O-]
- Acceptor (MNXM8975; keggC:C00028)
EC numbers: 1.4.99.5 (glycine dehydrogenase (cyanide-forming))

The same reaction in each source database:
- KEGG R00374 (glycine:acceptor oxidoreductase (cyanide-forming)): Glycine + 2 Acceptor <=> Cyanide ion + CO2 + 2 Reduced acceptor + H+
